Type: synthetic organic

Targets:
- CXCR4 [CXCR4] (antagonist; pIC50 7.8; human; PMID 29350534)
- CXCR4 [Cxcr4] (antagonist; pIC50 8.0; mouse; PMID 29350534)
- CYP2D6 [CYP2D6] (inhibitor, inhibition; pIC50 5.6; human; PMID 29350534)

Ligand: compound 46c [PMID: 29350534]